MNXR184784: palmitoyl-CoA Z11-desaturase

Reaction: hexadecanoyl-CoA (MNXM1106160) + 2 FERROCYTOCHROME-B5 (MNXM726613) + O2 (MNXM735438) = (11Z)-hexadecenoyl-CoA (MNXM146245) + 2 FERRICYTOCHROME-B5 (MNXM726595) + 2 H2O (WATER)
Not balanced or not checked.

The same reaction in each source database:
- ModelSEED rxn42762 (palmitoyl-CoA Z11-desaturase): O2 + 2 H+ + Palmitoyl-CoA + 2 FERROCYTOCHROME-B5 = 2 H2O + 2 FERRICYTOCHROME-B5 + (11Z)-hexadecenoyl-CoA
